A compound

## Properties
* Formula: C28H44N4O4
* Exact mass: 500.3363
* Mol weight: 500.67

This compound is Adouetine X.
KEGG compound C09993

## Cross-references
* CAS: 19542-37-1
* PubChem: 12179
* ChEBI: 2492
* KNApSAcK: C00001988
* NIKKAJI: J2.432.009J
